Protein: RARG (retinoic acid receptor gamma)
Species: Homo sapiens
Database: PhosphoSitePlus regulatory sites
Protein type: DNA-binding; Nuclear receptor
UniProt: P13631

Modified sites with a known effect (4):
- S77 phosphorylation: SEEMVPSsPSPPPPP | function: activity, induced | process: transcription, induced | note: Transactivation of mRARb2 promoter | PMID 10748061
- S79 phosphorylation: EMVPSSPsPPPPPRV | function: activity, induced | process: transcription, induced | note: Transactivation of mRARb2 promoter | PMID 10748061
- S371 phosphorylation: YARRRRPsQPYMFPR | domain Hormone_recep | function: activity, induced | PMID 31740618
- S390 phosphorylation: ITDLRGIsTKGAERA | domain Hormone_recep | function: activity, induced | PMID 31740618
